Pathway figure: DNA damage sensing by the innate immune system amplifies type I IFN signaling and exacerbates tau-mediated neurodegeneration
Paper: Emerging roles for innate and adaptive immunity in tauopathies. Alexis M. Johnson, et al. Cell Rep. 2025 Sep 23;44(9). PMC12515501, F2
Candidate Homo sapiens genes, from OCR of the figure and alias matching: IFNAR1, IFNAR2, JAK1, TYK2, STAT1, STAT2, MEF2C, IRF9, CGAS, PQBP1, TBK1, IRF3

Caption: Type I IFN (blue spheres) are elevated in aging and tauopathy brains. (1) Microglia (red) are highly responsive to these signals, resulting in increased ISG expression and microgliosis. Type I IFN signaling also suppresses the transcription factor MEF2C, which normally restrains microglial activation and supports neuronal resilience. (2) In neurons (gray), tau aggregates induce mitochondrial and nuclear damage, leading to the cytosolic release of double-stranded DNA (dsDNA). This DNA is sensed by cGAS, activating the STING pathway and triggering further type I IFN production and MEF2C inhibition. Tau aggregates also engage PQBP1, which independently activates the same cGAS-STING inflammatory cascade. The combined effects of enhanced microglial activation and loss of neuronal protective mechanisms promote exacerbated tau pathology and neuronal degeneration
